# PRKCI
Organism: Homo sapiens
Identifier: P41743
Protein name: Protein kinase C iota type

Regulation collected from pathway and interaction resources:
1. PDPK1 (3-phosphoinositide-dependent protein kinase 1) activates PRKCI [ELM, HPRD, InnateDB, KEGG, LMPID, Lit-BM-17, PhosphoPoint, SPIKE, Sparser, Wang; PMID 10764742, 27554858, 16189514]
2. PIK3C2A (Phosphatidylinositol 4-phosphate 3-kinase C2 domain-containing subunit alpha) acts on PRKCI [PhosphoSite; PMID 16125198, 18489133]
3. SRC (Proto-oncogene tyrosine-protein kinase Src) activates PRKCI [HPRD, HPRD-phos, Kinexus, PhosphoPoint, PhosphoSite, SIGNOR, Wang, dbPTM, iPTMnet, phosphoELM; PMID 11713277, 11891849]
4. CUL2+ELOB+ELOC+RBX1+VHL complex inhibits PRKCI [SIGNOR; PMID 11574546]
5. INSR (Insulin receptor) activates PRKCI [NetworKIN, Wang; PMID 17570479]
6. PPP2CA (Serine/threonine-protein phosphatase 2A catalytic subunit alpha isoform) inhibits PRKCI [DEPOD, KEGG, Wang; PMID 15367694]
7. PPP2CB (Serine/threonine-protein phosphatase 2A catalytic subunit beta isoform) inhibits PRKCI [DEPOD, Wang; PMID 15367694]
8. RAB2A (Ras-related protein Rab-2A) inhibits PRKCI [HPRD, SIGNOR; PMID 14570876]
9. Signalling regulators without a cited paper, each activates PRKCI: GRB14, INS [Wang]; PDK1, PDPK2P [KEGG]
10. Signalling regulators without a cited paper, each inhibits PRKCI: PPP2R1A, PPP2R1B, PPP2R2A, PPP2R2B, PPP2R2C, PPP2R2D [Wang]
11. AR (Androgen receptor) regulates transcription of PRKCI [HTRIdb; PMID 20610535]
12. ELK1 (ETS domain-containing protein Elk-1) induces transcription of PRKCI [NTNU.Curated, RegNetwork, TRED, DoRothEA confidence D; PMID 14670960]
13. hsa-miR-545-3p targets the mRNA of PRKCI [miRTarBase; PMID 32104945]
14. Small molecules without a cited paper, each acts on PRKCI: 9829523 [CancerDrugsDB]
15. Phosphorylation at Tyr265 by SRC [HPRD, KEA, SIGNOR, dbPTM, phosphoELM; PMID 11713277, 11891849]
16. Phosphorylation at Tyr280 by SRC [HPRD, KEA, SIGNOR, dbPTM, phosphoELM; PMID 11713277]
17. Phosphorylation at Tyr334 by SRC [HPRD, KEA, SIGNOR, dbPTM, phosphoELM; PMID 11713277]
18. Phosphorylation at Thr564 by PIK3C2A [PhosphoSite]
19. Binding partners, no direction known: MAP1LC3A [SPIKE; PMID 20562859]; PRKCZ [HINT, IntAct, SPIKE; PMID 11260256, 24375676, 25852190, 32707033, 33961781, 17145710]; RIPK1 [InnateDB, Wang; PMID 10356400]

Intercellular roles and location: intracellular, receptor, tight junction
NetPath pathways: Corticotropin-releasing hormone (CRH); Epidermal growth factor receptor (EGFR)